Reaction: 2-Methylbutyric acid [side 1] = 2-Methylbutyric acid [side 2]
Mass and charge balanced. Transport between compartments.
Compounds:
- 2-Methylbutyric acid (MNXM1093323; biggM:m2but)

The same reaction in each source database:
- BiGG: 2-Methylbutyric acid [model boundary] = 2-Methylbutyric acid [extracellular]
- BiGG: 2-Methylbutyric acid [extracellular] = 2-Methylbutyric acid [cytosol]

Names: EX m2but

Source identifiers: BiGG EX_m2but_e, BiGG M2Bt
MetaNetX MNXR156907
